Riboflavin biosynthesis in Bacillus anthracis (strain CDC 684 / NRRL 3495)

Class: Cofactor biosynthesis

Sub-pathway: 2-hydroxy-3-oxobutyl phosphate from D-ribulose 5-phosphate
Step 1 of 1: Riboflavin biosynthesis protein RibBA, gene ribBA (BAMEG_4373), UniProt C3LIX7, EC 4.1.99.12, 3.5.4.25
  D-ribulose 5-phosphate = (2S)-2-hydroxy-3-oxobutyl phosphate + formate + H(+) [RHEA:18457]
  GTP + 4 H2O = 2,5-diamino-6-hydroxy-4-(5-phosphoribosylamino)-pyrimidine + formate + 2 phosphate + 3 H(+) [RHEA:23704]
  Cofactors: Mg(2+), Mn(2+), Zn(2+)
  Evidence for the pathway: by sequence model

Sub-pathway: 5-amino-6-(D-ribitylamino)uracil from GTP
Step 1 of 4: Riboflavin biosynthesis protein RibBA, gene ribBA (BAMEG_4373), UniProt C3LIX7, EC 4.1.99.12, 3.5.4.25
  D-ribulose 5-phosphate = (2S)-2-hydroxy-3-oxobutyl phosphate + formate + H(+) [RHEA:18457]
  GTP + 4 H2O = 2,5-diamino-6-hydroxy-4-(5-phosphoribosylamino)-pyrimidine + formate + 2 phosphate + 3 H(+) [RHEA:23704]
  Cofactors: Mg(2+), Mn(2+), Zn(2+)
  Evidence for the pathway: by sequence model

Sub-pathway: riboflavin from 2-hydroxy-3-oxobutyl phosphate and 5-amino-6-(D-ribitylamino)uracil
Step 1 of 2: 6,7-dimethyl-8-ribityllumazine synthase, gene ribH (BAMEG_4375), UniProt C3LIX8, EC 2.5.1.78
  (2S)-2-hydroxy-3-oxobutyl phosphate + 5-amino-6-(D-ribitylamino)uracil = 6,7-dimethyl-8-(1-D-ribityl)lumazine + phosphate + 2 H2O + H(+) [RHEA:26152]
  Evidence for the pathway: by sequence model
